# Mavodelpar
KEGG drug group DG03272

Members
D12644  Mavodelpar (USAN/INN)
D12645  Mavodelpar sodium (USAN)
